EC 2.1.1.64: 3-demethylubiquinol 3-O-methyltransferase (BRENDA)
Reaction: S-adenosyl-L-methionine + 3-demethylubiquinol-n = S-adenosyl-L-homocysteine + ubiquinol-n
Class: Transferases > Transferring one-carbon groups > Methyltransferases
Synonyms: 2-octaprenyl-3-methyl-5-hydroxy-6-methoxy-1,4-benzoquinone methyltransferase, 5-demethylubiquinone-9 methyltransferase, 5-demethylubiquinone-9-methyltransferase, AtCOQ3, COQ3, Coq3 O-methyltransferase, O-methyltransferase, OMHMB methyltransferase, OMHMB-methyltransferase, S-adenosyl-L-methionine:2-octaprenyl-3-methyl-5-hydroxy-6-methoxy-1,4-benzoquinone-O-methyltransferase, UbiG, UbiG methyltransferase
BRENDA pathways: non-pathway related; ubiquinone biosynthesis
MetaCyc pathways: ubiquinol-10 biosynthesis (early decarboxylation); ubiquinol-10 biosynthesis (late decarboxylation); ubiquinol-6 biosynthesis (late decarboxylation); ubiquinol-6 biosynthesis from 4-aminobenzoate (yeast); ubiquinol-7 biosynthesis (early decarboxylation); ubiquinol-7 biosynthesis (late decarboxylation); ubiquinol-8 biosynthesis (early decarboxylation); ubiquinol-8 biosynthesis (late decarboxylation); ubiquinol-9 biosynthesis (early decarboxylation); ubiquinol-9 biosynthesis (late decarboxylation)

Avelange-Macheral, M.H.; Joyard, J. Cloning and functional expression of AtCOQ3, the Arabidopsis homologue of the yeast COQ3 gene, encoding a methyltransferase from the plant mitochondria involved in ubiquinone biosynthesis (1998), Plant J., 14, 203-213.
Organisms: Arabidopsis thaliana
Protein: COQ3 (O49354)
Cloning: AtCOQ3 is able to restore the respiration ability and ubiquinone synthesis of the coq3 deletion mutant of Saccharomyces cerevisiae
Names used: AtCOQ3

Poon, W.W.; Barkovich, R.J.; Hsu, A.Y.; Frankel, A.; Lee, P.T.; Sheperd, J.N.; Myles, D.C.; Clarke, C.F. Yeast and rat Coq3 and Escherichia coli UbiG polypeptides catalyze both O-methyltransferase steps in coenzyme Q biosynthesis (1999), J. Biol. Chem., 274, 21665-21672.
Organisms: Escherichia coli, Rattus norvegicus, Saccharomyces cerevisiae
Protein: Coq3 (Q63159) [Rattus norvegicus]; COQ3 (P27680) [Saccharomyces cerevisiae]
Natural substrates and products: S-adenosyl-L-methionine + 3-demethylubiquinol-6 -> S-adenosyl-L-homocysteine + ubiquinol-6 (the enzyme catalyzes two methylation steps in the biosynthesis of ubiquinone-6 in Saccharomyces cerevisiae, 1. the methylation of 3,4-dihydroxy-5-all-trans-hexaprenylbenzoate (this reaction is classified as EC 2.1.1.114) and 2. the methylation of 3-demethylubiquinol-6) [Saccharomyces cerevisiae]; S-adenosyl-L-methionine + 3-demethylubiquinol-8 -> S-adenosyl-L-homocysteine + ubiquinol-8 (the enzyme catalyzes two methylation steps in the biosynthesis of ubiquinone-8 in Escherichia coli, 1. the methylation of 3,4-dihydroxy-5-all-trans-octaprenylbenzoate (this reaction is classified as EC 2.1.1.114) and 2. the methylation of 3-demethylubiquinol-8) [Escherichia coli]; S-adenosyl-L-methionine + 3-demethylubiquinol-9 -> S-adenosyl-L-homocysteine + ubiquinol-9 (the enzyme catalyzes two methylation steps in the biosynthesis of ubiquinone-9 in Rattus norvegicus, 1. the methylation of 3,4-dihydroxy-5-all-trans-octaprenylbenzoate (this reaction is classified as EC 2.1.1.114) and 2. the methylation of 3-demethylubiquinol-9) [Rattus norvegicus]
Substrates and products: S-adenosyl-L-methionine + 3-demethylubiquinol-3 -> S-adenosyl-L-homocysteine + ubiquinol-3 (i.e. 5-(2E,6E)-farnesyl-2-hydroxy-3-methoxy-6-methyl-1,4-benzoquinone) [Escherichia coli, Saccharomyces cerevisiae]; S-adenosyl-L-methionine + 3-demethylubiquinol-3 -> S-adenosyl-L-homocysteine + ubiquinol-3 (i.e. 5-(2E,6E)-farnesyl-2-hydroxy-3-methoxy-6-methyl-1,4-benzoquinone, in vitro assay) [Rattus norvegicus]
Function: malfunction (rat COQ3 gene restores O-methyltransferase activity in coq3 null mutant yeast) [Saccharomyces cerevisiae]
Localisation: mitochondrion (the Coq3 polypeptide is peripherally associated with the matrix side of the inner membrane of yeast mitochondria) [Saccharomyces cerevisiae]
pH optimum: 7 (assay at) [Escherichia coli, Saccharomyces cerevisiae, Rattus norvegicus]
Cloning: rat COQ3 gene restores O-methyltransferase activity in coq3 null mutant yeast [Rattus norvegicus]
Names used: COQ3 [Saccharomyces cerevisiae, Rattus norvegicus]; UbiG [Escherichia coli]

Jonassen, T.; Clarke, C.F. Isolation and functional expression of human COQ3, a gene encoding a methyltransferase required for ubiquinone biosynthesis (2000), J. Biol. Chem., 275, 12381-12387.
Organisms: Homo sapiens
Protein: COQ3 (Q9NZJ6)
Natural substrates and products: S-adenosyl-L-methionine + 3-demethylubiquinol-10 -> S-adenosyl-L-homocysteine + ubiquinol-10 + H+ (the enzyme catalyzes two methylation steps in the biosynthesis of ubiquinone-10, 1. the methylation of 3,4-dihydroxy-5-all-trans-decaprenylbenzoate (this reaction is classified as EC 2.1.1.114) and 2. the methylation of 3-demethylubiquinol-10)
Substrates and products: wide substrate specificity. The enzyme methylates both eukaryotic substrates 3,4-dihydroxy-5-farnesylbenzoic acid (this activity is classified as EC 2.1.1.114) and demethylubiquinol-3 and the distinct prokaryotic substrate 3-((2E,6E)-farnesyl)benzene-1,2-diol; S-adenosyl-L-methionine + 3-demethylubiquinol-3 -> S-adenosyl-L-homocysteine + ubiquinol-3 (i.e. 5-(2E,6E)-farnesyl-2-hydroxy-3-methoxy-6-methyl-1,4-benzoquinone, in vitro assay); S-adenosyl-L-methionine + 3-demethylubiquinol-6 -> S-adenosyl-L-homocysteine + ubiquinol-6 (3-demethylubiquinol-6 is an intermediate in biosynthesis of ubiquinone-6 in Saccharomyces cerevisiae (methylated by the yeast enzyme COQ3 to ubiquinol-6). The human construct rescues the growth of a yeast coq3 null mutant on a nonfermentable carbon source and restores coenzyme Q biosynthesis, although at lower levels than that of wild type yeast)
Source tissue: heart
Subunits: x * 40998, calculated from sequence
Molecular weight: 40998 Da (x * 40998, calculated from sequence)
Cloning: when expressed in multicopy, the human construct rescues the growth of a yeast coq3 null mutant on a nonfermentable carbon source and restores coenzyme Q biosynthesis, although at lower levels than that of wild type yeast
Names used: COQ3; Coq3 O-methyltransferase

Leppik, R.A.; Stoobant, P.; Shineberg, B.; Young, I.G.; Gibson, F. Membrane-associated reactions in ubiquinone biosynthesis. 2-Octaprenyl-3-methyl-5-hydroxy-6-methoxy-1,4-benzoquinone methyltransferase (1976), Biochim. Biophys. Acta, 428, 146-156.
Organisms: Escherichia coli
Natural substrates and products: S-adenosyl-L-methionine + 3-demethylubiquinol-8 -> S-adenosyl-L-homocysteine + ubiquinol-8 (involved in biosynthesis of ubiquinone-8)
Substrates and products: S-adenosyl-L-methionine + 3-demethylubiquinol-8 -> S-adenosyl-L-homocysteine + ubiquinol-8 (i.e. 2-all-trans-octaprenyl-3-methyl-5-hydroxy-6-methoxy-1,4-benzoquinol)
Metals and ions: Cd2+ (absolute requirement for a divalent metal ion. 1 mM Cd2+ stimulates 14fold); Co2+ (absolute requirement for a divalent metal ion. 1 mM Co2+ stimulates 67fold); Cu2+ (absolute requirement for a divalent metal ion. 1 mM Cu2+ stimulates 21fold); Fe2+ (absolute requirement for a divalent metal ion. 1 mM Fe2+ stimulates 63fold); Mg2+ (absolute requirement for a divalent metal ion. 1 mM Mg2+ stimulates about 3fold); Mn2+ (absolute requirement for a divalent metal ion. 1 mM Mn2+ stimulates 11fold); Ni2+ (absolute requirement for a divalent metal ion. 1 mM Ni2+ stimulates 24fold); Zn2+ (absolute requirement for a divalent metal ion. Zn2+ is most effective. 1 mM Zn2+ stimulates over 100fold)
Activators (+): dithiothreitol (the optimum ratio of dithiothreitol to divalent metal ion is about 10:1. The maximal methyltransferase activity is achieved at 10 mM dithiothreitol and 1 mM Zn2+)
Localisation: membrane (associated. In vivo, the methyltransferase reaction probably occurs at the internal surface of the cytoplasmic membrane)
Molecular weight: 50000 Da (gel filtration)
pH optimum: 7 (assay at)
Purification: partial
Names used: 2-octaprenyl-3-methyl-5-hydroxy-6-methoxy-1,4-benzoquinone methyltransferase; OMHMB methyltransferase; S-adenosyl-L-methionine:2-octaprenyl-3-methyl-5-hydroxy-6-methoxy-1,4-benzoquinone-O-methyltransferase; UbiG

Houser, R.M.; Olson, E. 5-Demethylubiquinone-9-methyltransferase from rat liver mitochondria. Characterization, localization, and solubilization (1977), J. Biol. Chem., 252, 4017-4021.
Organisms: Rattus norvegicus
Protein: Coq3 (Q63159)
Natural substrates and products: S-adenosyl-L-methionine + 3-demethylubiquinol-9 -> S-adenosyl-L-homocysteine + ubiquinol-9 (involved in biosynthesis of ubiquinone-9)
Substrates and products: S-adenosyl-L-methionine + 3-demethylubiquinol-9 -> S-adenosyl-L-homocysteine + ubiquinol-9
Cofactors: NADH stimualtes activity of mitochondrial fraction
KM: 0.00006-0.00008 mM for 3-demethylubiquinol-9 (pH 7.4, mitochondrial fraction); 0.022 mM for S-adenosyl-L-methionine (pH 7.4, mitochondrial fraction)
Localisation: mitochondrion
Source tissue: liver
Names used: 5-demethylubiquinone-9-methyltransferase

Hsu, A.Y.; Poon, W.W.; Shepherd, J.A.; Myles, D.C.; Clarke, C.F. Complementation of coq3 mutant yeast by mitochondrial targeting of the Escherichia coli UbiG polypeptide: evidence that UbiG catalyzes both O-methylation steps in ubiquinone biosynthesis (1996), Biochemistry, 35, 9797-9806.
Organisms: Escherichia coli
Natural substrates and products: S-adenosyl-L-methionine + 3-demethylubiquinol-8 -> S-adenosyl-L-homocysteine + ubiquinol-8 (the enzyme catalyzes two methylation steps in the biosynthesis of ubiquinone-8 in Escherichia coli, 1. the methylation of 3,4-dihydroxy-5-octaprenylbenzoate (this reaction is classified as EC 2.1.1.114) and 2. the methylation of 3-demethylubiquinol-8)
Substrates and products: S-adenosyl-L-methionine + 3-demethylubiquinol-3 -> S-adenosyl-L-homocysteine + ubiquinol-3 (i.e. 5-((2E,6E)-farnesyl)-2-hydroxy-3-methoxy-6-methyl-1,4-benzoquinone)
Cloning: the ubiG gene is able to restore respiration in the yeast coq3 mutant, provided ubiG is modified to contain a mitochondrial leader sequence
Names used: UbiG; UbiG methyltransferase

Marbois, B.N.; Hsu, A.; Pillai, R.; Colicelli, J.; Clarke, C.F. Cloning of a rat cDNA encoding dihydroxypolyprenylbenzoate methyltransferase by functional complementation of a Saccharomyces cerevisiae mutant deficient in ubiquinone biosynthesis (1994), Gene, 138, 213-217.
Organisms: Rattus norvegicus
Protein: Coq3 (Q63159)
Cloning: the rescue of the yeast coq3 mutant by the rat homologue suggests that yeast and rat synthesize ubiquinone via the same early steps in this pathway
Names used: COQ3

Joyce, A.R. Reed, J.L.; White, A.; Edwards, R.; Osterman, A.; Baba, T.; Mori, H.; Lesely, S.A.; Palsson, B.; Agarwalla, S.: Experimental and computational assessment of conditionally essential genes in Escherichia coli (2006), J. Bacteriol., 188, 8259-8271.
Organisms: Escherichia coli
Function: physiological function the ubiG gene product is essential for growth on glycerol minimal medium
Names used: UbiG

Marbois, B.; Gin, P.; Faull, K.F.; Poon, W.W. Lee, P.T.; Strahan, J.; Shepherd, J.N., Clarke, C.F.: Coq3 and Coq4 define a polypeptide complex in yeast mitochondria for the biosynthesis of coenzyme Q (2005), J. Biol. Chem., 280, 20231-20238.
Organisms: Saccharomyces cerevisiae
Protein: COQ3 (P27680)
Subunits: Coq3 and Coq4 are members of a ubiquinone-biosynthetic Coq polypeptide complex
Names used: COQ3

Soballe, B.; Poole, R.K. Ubiquinone limits oxidative stress in Escherichia coli (2000), Microbiology, 146, 787-796.
Organisms: Escherichia coli
Function: malfunction (after 1 h of H2O2 treatment, the viability of the strain defective in ubiG is reduced 28fold compared to the corresponding wild-type. When treated with CuSO4, the viability of the the strain defective in ubiG (HW271), is reduced 4.4fold after 30 min compared to its isogenic wild-type)
Names used: UbiG

Xing, L.; Zhu, Y.; Fang, P.; Wang, J.; Zeng, F.; Li, X.; Teng, M.; Li, X. Crystallization and preliminary crystallographic studies of UbiG, an O-methyltransferase from Escherichia coli (2011), Acta Crystallogr. Sect. F, 67, 727-729.
Organisms: Escherichia coli
Subunits: x * 26600, SDS-PAGE
Molecular weight: 26600 Da (x * 26600, SDS-PAGE)
Crystal structure: hanging drop vapor diffusion method, using either 0.1 M HEPES pH 7.5 and 20% polyethylene glycol 10000 or 10% (v/v) 2-methyl-2,4-pentanediol and 0.1 M HEPES pH 7.0
Cloning: His6-tagged enzyme is expressed in Escherichia coli BL21(DE3) cells
Purification: Ni-NTA column chromatography, DEAE column chromatography, and Superdex 200 gel filtration
Names used: O-methyltransferase; UbiG

Zhu, Y.; Jiang, X.; Wang, C.; Liu, Y.; Fan, X.; Zhang, L.; Niu, L.; Teng, M.; Li, X. Structural insights into the methyl donor recognition model of a novel membrane-binding protein UbiG (2016), Sci. Rep., 6, 23147 .
Organisms: Escherichia coli
Protein: C3T302
Substrates and products: S-adenosyl-L-methionine + 3-demethylubiquinol-n -> S-adenosyl-L-homocysteine + ubiquinol-n
Function: physiological function (the membrane-binding region of UbiG gates the entrance of methyl donor. When bound with liposome, UbiG displays an enhanced binding ability toward the methyl donor product S-adenosylhomocysteine)
Localisation: membrane (the membrane-binding region of UbiG gates the entrance of methyl donor)
Variants: for mutant UbiGDELTA 165-187 lacking the sequence insertion that covers the methyl donor binding pocket, the binding affinity to SAH is approximately 58fold higher than that of wild-type
Crystal structure: structure of UbiGDELTA165-187 in complex with SAH
Names used: UbiG; ubiquinone biosynthesis O-methyltransferase